Causal activity model. Organism: Danio rerio.

1. activity of socs3b [mutant phenotype: PMID 34646310]
   is causally upstream of or within brain development [mutant phenotype: PMID 34646310]

Gene products: socs3b

Model: brain development enabled by socs3b (D. rerio)